Fur regulon
Lawsonia intracellularis PHE/MN1-00, RegPrecise 3

Biological process: Iron homeostasis
Effector: Iron ion, (Fe2+)
Regulator family: FUR
Regulator locus tag: LI0035
Regulog: Fur - Desulfovibrionales
Regulator type: Transcription factor
Regulation mode: repressor
Size: 6 genes in 5 operons
Method: comparative genomics reconstruction; positions are relative to the first gene's start codon

Regulated operons:
Operon LIA012-LIA011
  Sites: AGAATATTGAAATTCAA at 4 (score 4.3); TTGAAATTCAATCTCAG at 10 (score 5.1); ATGAATATATTATTCAT at 40 (score 4.4)
  LIA012: NA
  LIA011: S-adenosylmethionine-dependentmethyltransferase
Operon bfr
  Sites: GTTATGTTGATATTCAT at -313 (score 4.1); TTGATATTCATTACGAT at -307 (score 4.5); TTGACGTTTATATTCGT at -235 (score 4); ATGATAGTAATCTTTAA at -105 (score 3.7)
  bfr (LI0660): Bacterioferritin
Operon oppD
  Site: TTGATAATGATTGTCAA at -127 (score 5.3)
  oppD (LI1081): oligopeptide ABC transporter, ATP-binding protein
Operon pep
  Site: TTGAATTTGAAATGCTT at -270 (score 4.4)
  pep (LI0650): metalloprotease, iron-related
Operon copA
  Site: TTGAACTTTATTGTCAA at 54 (score 4.3)
  copA (LI1125): Lead, cadmium, zinc and mercury transporting ATPase (EC 3.6.3.3) (EC 3.6.3.5); Copper-translocating P-type ATPase (EC 3.6.3.4)
